MNXR191835: 2-dehydropantoate 2-reductase

Reaction: 2-hydroxy-3-methylbutyric acid + NADP(+) = 2 H(+) + 3-methyl-2-oxobutanoate + NADPH
Mass and charge balanced.
Compounds:
- 2-hydroxy-3-methylbutyric acid (MNXM1106847; chebi:60645), C5H10O3, charge 0, SMILES CC(C)C(O)C(=O)O
- NADP(+) (MNXM5; chebi:58349), C21H25N7O17P3, charge -3, SMILES NC(=O)C1=CC=C[N+]([C@@H]2O[C@H](COP(=O)([O-])OP(=O)([O-])OC[C@H]3O[C@@H](N4C=NC5=C4N=CN=C5N)[C@H](OP(=O)([O-])[O-])[C@@H]3O)[C@@H](O)[C@H]2O)=C1
- H(+) (MNXM1; mnx:PROTON), H, charge 1, SMILES [H+]
- 3-methyl-2-oxobutanoate (MNXM732866; chebi:11851), C5H7O3, charge -1, SMILES CC(C)C(=O)C(=O)[O-]
- NADPH (MNXM738702; chebi:57783), C21H26N7O17P3, charge -4, SMILES NC(=O)C1=CN([C@@H]2O[C@H](COP(=O)([O-])OP(=O)([O-])OC[C@H]3O[C@@H](N4C=NC5=C4N=CN=C5N)[C@H](OP(=O)([O-])[O-])[C@@H]3O)[C@@H](O)[C@H]2O)C=CC1
EC numbers: 1.1.1; 1.1.1.169 (2-dehydropantoate 2-reductase); 1.1.1.86 (ketol-acid reductoisomerase (NADP(+)))

The same reaction in each source database:
- SABIO-RK 6886: H+ + NADPH + alpha-Ketovaline = NADP+ + Hydroxyisovalerate
- SABIO-RK 9629: H+ + NADPH + alpha-Ketovaline = NADP+ + D-2-Hydroxyisovalerate
